# Rora (RAR-related orphan receptor alpha)

Organism: Mus musculus
Source: PhosphoSitePlus regulatory sites

Modified sites with a known effect (1):
- S100 phosphorylation: CKGFFRRsQQSNATY | domain zf-C4 | function: molecular association, regulation | process: transcription, induced | protein binding: HNF4 alpha (induced); CaR (induced) | other binding: DNA (induced) | PMID 31924695

Protein type: DNA-binding; Nuclear receptor
UniProt: P51448
